Organism: Homo sapiens

Regulation collected from pathway and interaction resources:
1. AMH (Anti-Muellerian hormone) activates [this complex] [CellChatDB, CellPhoneDB, KEGG-MEDICUS; PMID 22710174]

Intercellular roles and location: cell surface, extracellular, plasma membrane, plasma membrane transmembrane, receptor, transmembrane

Target: AMHR2+BMPR1B
Identifier: complex of O00238_Q16671